Amino-acid degradation in Escherichia coli (strain K12 / MC4100 / BW2952)

Class: Amino-acid degradation

Member: Glutarate 2-hydroxylase, gene glaH (BWG_2402), UniProt C4ZYR1, EC 1.14.11.64
  glutarate + 2-oxoglutarate + O2 => (S)-2-hydroxyglutarate + succinate + CO2 [RHEA:13821]
  Cofactors: Fe(2+)
  Evidence for the pathway: by sequence model
Member: Gamma-aminobutyraldehyde dehydrogenase, gene patD (BWG_1269), UniProt C4ZVI3, EC 1.2.1.19, 1.2.1.-
  4-aminobutanal + NAD(+) + H2O => 4-aminobutanoate + NADH + 2 H(+) [RHEA:19105]
  5-aminopentanal + NAD(+) + H2O => 5-aminopentanoate + NADH + 2 H(+) [RHEA:61632]
  Evidence for the pathway: by sequence model
